Automatic matches of the figure's words to Homo sapiens gene names (unchecked): IL18, RIPK3, MPO, BAX, 100187907

Caption: Schematic view of the interplay between different cell death modalities in the context of infection. During immune challenge, in infected macrophages (a) an autophagic process can be triggered by pathogen contact and the phagocyted microorganisms are targeted by an ubiquitin coat to autophagosomes and then to autolysosomes to be eliminated by acidic and enzymatic degradation. If microbes are persistent or escape from vacuolar compartments, under apoptosis blockade (e.g. by caspase 8 inactivation), alternative cell death programmes can be activated, releasing the pathogen to be neutralized by other immune cells, enhancing inflammation and activating the immune system. Thus, the cell can go undergo autophagic cell death, necroptosis induced by TLRs under caspase 8 inhibition, through the RIPK1‐RIPK3‐MLKL pathway or by microbial DNA through DAI‐RIPK3 interactions, or caspase 1‐dependent pyroptosis triggered by NOD receptors. On the other hand, in infected neutrophils (b) pathogen contact triggers an apoptotic process that ensures the safe disposal of the microbial components and toxins after its degradation and at the same time regulates neutrophil population during immune response. Alternatively, persistent pathogens can also activate NETosis, through the ERK‐NOX4 pathway, massive permeabilization and releasing of granule contents that cause neutrophil death, but the released extracellular traps enclose and destroy invader pathogens. Casp, caspase; DAI, DNA‐dependent activator of IFN‐regulatory factors; DAMPs, danger‐associated molecular patterns; ERK, extracellular signal‐regulated kinase; GSDMD, Gasdermin D; IL, interleukin; MLKL, mixed lineage kinase domain‐like protein; MPO, myeloperoxidase; NE, neutrophil elastase; NET, neutrophil extracellular trap; NOD, nucleotide‐binding and oligomerization domain; NOX, NAPH oxidase; PAD4, peptidylarginine deiminase 4; PAMPs, pathogen‐associated molecular patterns; RIPK, receptor‐interacting protein kinases; ROS, reactive oxygen species; TLRs, Toll‐like receptors
Paper: Cell death as part of innate immunity: Cause or consequence?. Mario Riera Romo. Immunology. 2021 Aug;163(4):399-415. PMC8274179, F1
Pathway figure: Cell death as part of innate immunity: Cause or consequence?
